Organism: Homo sapiens

Complexes listed under this subunit:
[this subunit] x5 [PDB; PDB:4x5t, PDB:2m6i]

Subunit: GLRA1